A lipid-related gene of Saccharomyces cerevisiae S288c (LIPID MAPS Proteome Database).

EC Number: 3.1.3.16;
Catalytic Activity: [a protein]-serine/threonine phosphate + H(2)O = [a protein]-serine/threonine + phosphate.
Cofactor: Name=Mg(2+); Xref=ChEBI:CHEBI:18420; Evidence={ECO:0000250}; Name=Mn(2+); Xref=ChEBI:CHEBI:29035; Evidence={ECO:0000250}; Note=Binds 2 magnesium or manganese ions per subunit. {ECO:0000250};
Cofactor: Name=Mg(2+); Xref=ChEBI:CHEBI:18420; Evidence= ; Name=Mn(2+); Xref=ChEBI:CHEBI:29035; Evidence= ; Note=Binds 2 magnesium or manganese ions per subunit. ;
Similarity: Belongs to the PP2C family
Similarity: Belongs to the PP2C family. {ECO:0000305}.
Reactome pathways: Energy dependent regulation of mTOR by LKB1-AMPK; IGF1R signaling cascade; Insulin receptor signalling cascade; IRS-mediated signalling; IRS-related events; IRS-related events triggered by IGF1R; mTOR signalling; PI3K Cascade; PKB-mediated events; Regulation of AMPK activity via LKB1; Signaling by Insulin receptor; Signaling by Type 1 Insulin-like Growth Factor 1 Receptor (IGF1R); Signal Transduction
GO function: metal ion binding (IEA); protein serine/threonine phosphatase activity (IDA)
GO process: protein dephosphorylation (IDA)
Domains: Protein phosphatase 2C; Protein phosphatase 2C (PP2C)-like domain; Protein phosphatase 2C, manganese/magnesium aspartate binding site

The entry described above is PTC4, type 2C protein phosphatase PTC4 (Saccharomyces cerevisiae S288c).